butylbenzyl phthalate (part 1 of 2)
Rattus norvegicus, Comparative Toxicogenomics Database, MeSH C027561

Butylbenzyl phthalate results in decreased expression of mRNA:
- A2m, Abcb8, Acbd6, Acsbg1, Agpat4, Agps, Anks3, Apbb3, Apoc1, Apoe, Apom, Arap1, Arfgap1, Arpc5, Arrb2, Artn, Atxn3, Avil, B3galt4, B4galt3, Bcat1, Bcl2a1, Bhlhe41, Bin2, Birc3, Blnk, Brd2, Brd8, Bspry, Bst2, Bud31, Calhm2, Capn1, Capn6, Ccl17, Ccl21, Ccn1, Cd200, Cd24, Cd5, Cd53, Cdc5l, Cdipt, Cdkn1b, Cds1, Chst1, Cirsr, Cirbp, Cldn3, Clk3, Clu, Cnksr3, Cnn1, Cnp, Col2a1, Crcp, Crym, Csap1, Csk, Csn3, Ctnnbl1, Ctse, Ctsz, Cux1, Cxcl16, Cybc1, Dbp, Dclre1c, Ddx39b, Dgkz, Diablo, Dmd, Dnajc18, Dnajc5, Dpm2, Dtnb, Dusp2, Egr1, Ehmt2, Eif1ad, Eif2b2, Eif3g, Epb41l3, Epn3, Evl, Ezr, FAAHL, Fancc, Fat1, Fcgr2b, Fcna, Fgfr4, Fgr, Fhl2, Fibp, Fkbp1a, Fli1, Foxm1, Gad1, Gadd45b, Gas5, Gas6, Gbx1, Ggh, Glycam1, Gna15, Gnaz, Gne, Gnl1, Gpr160, Gpr20, Gpsm3, Gramd1a, Gria3, Grin3b, Gusb, H4c8, Haghl, Hat1, Haus8, Hipk4, Hirip3, Hmgb1, Hnrnph1, Homer1, Hpn, Hsd17b11, Hsd17b8, Hyal2, Ier3, Ift81, Igsf8, Il18, Il1b, Il2rb, Ilk, Impdh2, Ing1, Irf3, Itgb6, Itm2c, Itpr3, Jak2, Jam3, Jun, Kat7, Katna1, Kcnab1, Kcnn4, Kif2c (PMID 21241498)
- Kpna2, Lamtor3, Laptm5, Lat, Lcp1, Lmf1, Lpar1, Lrpprc, Lrrc42, Ltb, M6pr, Madd, Map2, Map3k11, Mcm7, Mdm4, Mecp2, Mefv, Mfge8, Mllt10, Mmp2, Mnat1, Mrpl9, Mrps15, Mta1, Mycn, Nfkbib, Nfx1, Nfyb, Nolc1, Nop53, Nox4, Nr2f6, Nradd, Nuf2, Nup107, Nup210, Oplah, Osgin1, Pabpc1, Pacs1, Pard3, Parva, Pcgf1, Pctp, Pde4b, Pdgfc, Pebp1, Pepf, Phkg2, Pi4k2b, Pick1, Pip5k1b, Plcg1, Plcg2, Pld3, Plin2, Plscr1, Plscr2, Pnkp, Pold3, Polr1c, Pomgnt1, Pou3f3, Ppic, Ppif, Ppt1, Prkcd, Prkd2, Prmt1, Prmt7, Prpsap1, Psip1, Psmb2, Psmb8, Psmb9, Ptma, Ptpn6, Ptpn7, Ptprc, Pttg1, Rab4b, Rabl2, Rad21, Rarres1, Rbbp6, Rbck1, Rbsn, Rcn3, Reg3b, Reg3g, Renbp, Ret, Rgs1, Rhbdf1, Rhebl1, Rnf32, Rpl19, Rpl24, Rpl27, Rpl28, Rpl30, Rpl36, Rpl37l1, Rpl38, Rpl4, Rpl41, Rplp0, Rps10, Rps11, Rps15, Rps21, Rps25, Rps3a, Rps6ka1, Rsf1, S100a6, Scnn1b, Sdcbp, Sectm1a, Selenow, Serpine1, Sh3gl3, Shank2, Siah2, Sik1, Ska2, Slc22a17, Slc2a1, Slc38a2, Slpi, Slx1b, Smim38, Spacdr, Sphk1, Srgn, Srsf9, Ssb, Ssrp1, Stap1, Stat2, Stat4, Stk38, Stx3, Stxbp5, Suds3, Sumf2, Sycn, Synj2, Syt11 (PMID 21241498)
- Taf1d, Tagln, Taok3, Tap1, Tcf19, Tdrkh, Tgif1, Tlr2, Tmem123, Tmem176b, Tnfsf9, Tpst2, Tsc2, Tspan32, Tssc4, Tuba4a, Tubb2b, Tyro3, Uba52, Ubd, Ube2a, Ucp3, Unc119, Unc13d, Usp18, Usp3, Usp48, Vamp2, Vars2, Vav1, Vax2, Vta1, Vwa1, Wap, Wbp11, Wdr11, Wdr70, Xrn1, Zap70, Zfp394, Zup1 (PMID 21241498)
- Cyp17a1, Cyp51, Ebp, Fgfr2, Fsd2, Hey1, Id1, Igf1, Inha, Msh2, Myocd, Scarb1, Sox9, Star, Tcf21 (PMID 26472102)
- Hnf1a, Insig1, Ldlr, Lhcgr, Nr0b1, Svs5 (PMID 15728792)
- Bmp6, Igfbp7, Nr4a3, Nsdhl, Srd5a1 (PMID 19560483)
- Cyp11b1, Cyp11b2, Dhcr7, Hsd3b3 (PMID 33983380)
- Insl3 (PMID 14687758)

Butylbenzyl phthalate results in increased expression of mRNA:
- Abca7, Abcd2, Abhd5, Acvr1c, Adam32, Adarb1, Adcy2, Add2, Adm, Adra1b, Adrb3, Ak1, Akr1e2, Alas2, Aldh6a1, Aldoa, Anxa1, Apln, Aqp7, Ar, Arl5a, Arl5b, Art2b, Aspa, Atp1a2, Atp2a2, Atp5mc3, Bag4, Bmal1, Bmpr1a, Bnip3, Bpifb4, C1galt1, C4a, C4bpa, Cavin2, Cd151, Cd36, Cd93, Cdkn2c, Cebpg, Cep68, Cep72, Ces1d, Ces2c, Chp1, Chrna7, Chtf8, Clec11a, Cltb, Cmbl, Cndp1, Col1a2, Coq3, Cox7b, Cpa1, Cpt1b, Crot, Cryab, Csad, Csf1, Cst3, Ctsb, Cycs, Cyp1b1, Cyp27b1, Cyp2j4, Cyyr1, Dap, Dbi, Dclk1, Dcx, Ddit4, Dhtkd1, Dio1, Dnaja1, Ebf1, Eepd1, Ehd2, Eif4ebp1, Emp1, Esm1, Etfdh, Exoc6, F13a1, F8, Fez2, Fgfrl1, Fhl1, Fhl4, Foxa2, Fst, Gda, Get1, Ghr, Gipr, Glul, Gnai1, Gnb5, Gphn, Gpr12, Gpx3, Gstk1, Gstt1, Gucy1b1, Gucy2f, Gyg1, Hagh, Higd1a, Hoxa4, Hp, Hsd11b2, Hsd17b7, Hsp90aa1, Igf1, Igfbp3, Il1r2, Impa1, Itgbl1, Ivd, Jag1, Kap, Kcnb1, Kcnk3, Kcnq1, Klf4, Lactb2, Lgals3, Lhpp, Lrrc8d, Mapt, Mfn2, Mmp23, Mnda, Mocs2, Mospd1, Mrgpre, Mst1, Mtor, Mxra8, Myo1d, Myog, Nat1, Nckap1, Necab1, Nell1, Nppa, Nptn, Nqo2, Nr1h3 (PMID 21241498)
- Nr3c1, Nrxn1, Ntrk2, Nudt19, Or4c52, Or7a36, Oxct1, Palmd, Pck1, Pcsk5, Pde4dip, Pea15, Pemt, Pex2, Pigk, Plagl1, Plce1, Pld1, Plin1, Polr2f, Pon3, Ppp1r1a, Prkag2, Psmc1, Ptp4a1, Ptprr, Pyurf, Rab18, Rab38, Rarres2, Rgs5, Rit2, Rlf, Rnase4, Rnd1, Rnf8, Rpe65, Rrad, Rtn3, Rtn4, Sccpdh, Sdhc, Sec22a, Selenop, Selp, Serpina3n, Sgce, Sgcg, Slc22a8, Slc2a13, Slc39a3, Smpdl3a, Spata2, Sptbn1, St13, St3gal3, Stbd1, Stk39, Sult1a1, Syap1, Syt17, Tagln3, Tbc1d14, Tgoln2, Tinagl1, Tmem109, Tpi1, Trmt10c, Trpc1, Tsga10, Tshr, Tspan12, Txn2, Ube4a, Uso1, Usp14, Vhl, Vkorc1l1, Vldlr, Vps39, Vtn, Zfp423 (PMID 21241498)
- Amh, Fshr, Hsd3b1, Lhcgr, Sox9 (PMID 31319113)
- Cyp11a1, Cyp27a1, Fsd2, Hsd17b11, Tcf21 (PMID 26472102)
- Akr1b15, Atp1a1, Hsd17b8, Star (PMID 19560483)
- Grb14, Nfil3 (PMID 15728792)
- Pgr (PMID 11474214)
- Slc5a5 (PMID 16257484)
- Sohlh2 (PMID 29969652)

Butylbenzyl phthalate results in increased expression of protein:
- Amh, Cyp11a1, Fshr, Hsd11b1, Hsd3b1, Lhcgr, Sox9 (PMID 31319113)
- Fshb (PMID 29969652)

Butylbenzyl phthalate results in decreased activity of protein:
- Cyp1a1, Cyp1a2, Cyp2b1, Cyp2c11, Cyp2e1, Cyp3a62 (PMID 27432241)

Butylbenzyl phthalate results in increased phosphorylation of protein:
- Akt2, Mapk1, Mapk3 (PMID 31319113)

Butylbenzyl phthalate results in decreased expression of protein:
- Scarb1, Star (PMID 31319113)
- Sohlh2 (PMID 29969652)

Butylbenzyl phthalate affects the phosphorylation of protein:
- Akt1 (PMID 31319113)

Butylbenzyl phthalate binds to protein:
- Ar (PMID 14565775)

Interactions in context:
- [diethyl phthalate co-treated with Diethylhexyl Phthalate co-treated with Dibutyl Phthalate co-treated with diisononyl phthalate co-treated with diisobutyl phthalate co-treated with butylbenzyl phthalate] results in decreased expression of A4GALT mRNA (PMID 31199487)
- [diethyl phthalate co-treated with Diethylhexyl Phthalate co-treated with Dibutyl Phthalate co-treated with diisononyl phthalate co-treated with diisobutyl phthalate co-treated with butylbenzyl phthalate] results in decreased expression of ABCG2 mRNA (PMID 31199487)
- [diethyl phthalate co-treated with Diethylhexyl Phthalate co-treated with Dibutyl Phthalate co-treated with diisononyl phthalate co-treated with diisobutyl phthalate co-treated with butylbenzyl phthalate] results in decreased expression of AK5 mRNA (PMID 31199487)
- [diethyl phthalate co-treated with Diethylhexyl Phthalate co-treated with Dibutyl Phthalate co-treated with diisononyl phthalate co-treated with diisobutyl phthalate co-treated with butylbenzyl phthalate] results in decreased expression of ALDOC mRNA (PMID 31199487, 37690569)
- [diethyl phthalate co-treated with Diethylhexyl Phthalate co-treated with Dibutyl Phthalate co-treated with diisononyl phthalate co-treated with diisobutyl phthalate co-treated with butylbenzyl phthalate] results in increased expression of ALDOC protein (PMID 37690569)
- [butylbenzyl phthalate co-treated with 4-vinyl-1-cyclohexene dioxide] results in decreased expression of AMH mRNA (PMID 29969652)
- [butylbenzyl phthalate co-treated with Dibutyl Phthalate] results in decreased expression of AMH mRNA (PMID 29969652)
- butylbenzyl phthalate promotes the reaction [4-vinyl-1-cyclohexene dioxide results in decreased expression of AMH protein] (PMID 29969652)
- [diethyl phthalate co-treated with Diethylhexyl Phthalate co-treated with Dibutyl Phthalate co-treated with diisononyl phthalate co-treated with diisobutyl phthalate co-treated with butylbenzyl phthalate] results in decreased expression of ARNT2 mRNA (PMID 31199487)
- [diethyl phthalate co-treated with Diethylhexyl Phthalate co-treated with Dibutyl Phthalate co-treated with diisononyl phthalate co-treated with diisobutyl phthalate co-treated with butylbenzyl phthalate] results in decreased expression of ASTN1 mRNA (PMID 31199487)
- [diethyl phthalate co-treated with Diethylhexyl Phthalate co-treated with Dibutyl Phthalate co-treated with diisononyl phthalate co-treated with diisobutyl phthalate co-treated with butylbenzyl phthalate] results in decreased expression of ASTN2 mRNA (PMID 31199487)
- [diethyl phthalate co-treated with Diethylhexyl Phthalate co-treated with Dibutyl Phthalate co-treated with diisononyl phthalate co-treated with diisobutyl phthalate co-treated with butylbenzyl phthalate] results in decreased expression of ATP1A3 mRNA (PMID 31199487)
- [diethyl phthalate co-treated with Diethylhexyl Phthalate co-treated with Dibutyl Phthalate co-treated with diisononyl phthalate co-treated with diisobutyl phthalate co-treated with butylbenzyl phthalate] results in decreased expression of BCAT1 mRNA (PMID 31199487)
- [diethyl phthalate co-treated with Diethylhexyl Phthalate co-treated with Dibutyl Phthalate co-treated with diisononyl phthalate co-treated with diisobutyl phthalate co-treated with butylbenzyl phthalate] results in increased expression of BCL2 mRNA (PMID 35762964)
- [diethyl phthalate co-treated with Diethylhexyl Phthalate co-treated with Dibutyl Phthalate co-treated with diisononyl phthalate co-treated with diisobutyl phthalate co-treated with butylbenzyl phthalate] results in decreased expression of BEND6 mRNA (PMID 31199487)
- [diethyl phthalate co-treated with Diethylhexyl Phthalate co-treated with Dibutyl Phthalate co-treated with diisononyl phthalate co-treated with diisobutyl phthalate co-treated with butylbenzyl phthalate] results in decreased expression of BPGM mRNA (PMID 31199487)
- [diethyl phthalate co-treated with Diethylhexyl Phthalate co-treated with Dibutyl Phthalate co-treated with diisononyl phthalate co-treated with diisobutyl phthalate co-treated with butylbenzyl phthalate] results in decreased expression of CACNG7 mRNA (PMID 31199487)
- [diethyl phthalate co-treated with Diethylhexyl Phthalate co-treated with Dibutyl Phthalate co-treated with diisononyl phthalate co-treated with diisobutyl phthalate co-treated with butylbenzyl phthalate] results in decreased expression of CADM3 mRNA (PMID 31199487)
- [diethyl phthalate co-treated with Diethylhexyl Phthalate co-treated with Dibutyl Phthalate co-treated with diisononyl phthalate co-treated with diisobutyl phthalate co-treated with butylbenzyl phthalate] results in decreased expression of CADPS mRNA (PMID 31199487)
- [diethyl phthalate co-treated with Diethylhexyl Phthalate co-treated with Dibutyl Phthalate co-treated with diisononyl phthalate co-treated with diisobutyl phthalate co-treated with butylbenzyl phthalate] results in decreased expression of CAMK4 mRNA (PMID 31199487)
- [Dietary Fats co-treated with diethyl phthalate co-treated with Diethylhexyl Phthalate co-treated with Dibutyl Phthalate co-treated with diisononyl phthalate co-treated with diisobutyl phthalate co-treated with butylbenzyl phthalate] results in decreased expression of CD36 mRNA (PMID 30599393)
- [diethyl phthalate co-treated with Diethylhexyl Phthalate co-treated with Dibutyl Phthalate co-treated with diisononyl phthalate co-treated with diisobutyl phthalate co-treated with butylbenzyl phthalate] affects the expression of CDK4 mRNA (PMID 35762964)
- [diethyl phthalate co-treated with Diethylhexyl Phthalate co-treated with Dibutyl Phthalate co-treated with diisononyl phthalate co-treated with diisobutyl phthalate co-treated with butylbenzyl phthalate] results in decreased expression of CDKN1A mRNA (PMID 35762964)
- [diethyl phthalate co-treated with Diethylhexyl Phthalate co-treated with Dibutyl Phthalate co-treated with diisononyl phthalate co-treated with diisobutyl phthalate co-treated with butylbenzyl phthalate] results in decreased expression of CELSR3 mRNA (PMID 31199487)
- [diethyl phthalate co-treated with Diethylhexyl Phthalate co-treated with Dibutyl Phthalate co-treated with diisononyl phthalate co-treated with diisobutyl phthalate co-treated with butylbenzyl phthalate] results in decreased expression of CHGA mRNA (PMID 31199487)
- [diethyl phthalate co-treated with Diethylhexyl Phthalate co-treated with Dibutyl Phthalate co-treated with diisononyl phthalate co-treated with diisobutyl phthalate co-treated with butylbenzyl phthalate] results in decreased expression of CHGB mRNA (PMID 31199487)
- [diethyl phthalate co-treated with Diethylhexyl Phthalate co-treated with Dibutyl Phthalate co-treated with diisononyl phthalate co-treated with diisobutyl phthalate co-treated with butylbenzyl phthalate] results in decreased expression of CITED1 mRNA (PMID 31199487)
- [diethyl phthalate co-treated with Diethylhexyl Phthalate co-treated with Dibutyl Phthalate co-treated with diisononyl phthalate co-treated with diisobutyl phthalate co-treated with butylbenzyl phthalate] results in decreased expression of CLSTN3 mRNA (PMID 31199487)
- [diethyl phthalate co-treated with Diethylhexyl Phthalate co-treated with Dibutyl Phthalate co-treated with diisononyl phthalate co-treated with diisobutyl phthalate co-treated with butylbenzyl phthalate] results in decreased expression of CNTNAP1 mRNA (PMID 31199487)
- [diethyl phthalate co-treated with Diethylhexyl Phthalate co-treated with Dibutyl Phthalate co-treated with diisononyl phthalate co-treated with diisobutyl phthalate co-treated with butylbenzyl phthalate] results in decreased expression of CRMP1 mRNA (PMID 31199487)
- [diisobutyl phthalate co-treated with Dibutyl Phthalate co-treated with butylbenzyl phthalate co-treated with Diethylhexyl Phthalate co-treated with diisononyl phthalate] results in decreased expression of CYP11A1 mRNA (PMID 37788136)
- [diisobutyl phthalate co-treated with Dibutyl Phthalate co-treated with butylbenzyl phthalate co-treated with Diethylhexyl Phthalate co-treated with diisononyl phthalate] results in decreased expression of CYP17A1 mRNA (PMID 37788136)
- [diisobutyl phthalate co-treated with Dibutyl Phthalate co-treated with butylbenzyl phthalate co-treated with Diethylhexyl Phthalate co-treated with diisononyl phthalate] results in increased expression of CYP26B1 mRNA (PMID 37788136)
- [diethyl phthalate co-treated with Diethylhexyl Phthalate co-treated with Dibutyl Phthalate co-treated with diisononyl phthalate co-treated with diisobutyl phthalate co-treated with butylbenzyl phthalate] results in decreased expression of DCLK3 mRNA (PMID 31199487)
- [diethyl phthalate co-treated with Diethylhexyl Phthalate co-treated with Dibutyl Phthalate co-treated with diisononyl phthalate co-treated with diisobutyl phthalate co-treated with butylbenzyl phthalate] results in decreased expression of DDC mRNA (PMID 31199487)
- [diethyl phthalate co-treated with Diethylhexyl Phthalate co-treated with Dibutyl Phthalate co-treated with diisononyl phthalate co-treated with diisobutyl phthalate co-treated with butylbenzyl phthalate] results in decreased expression of DOCK3 mRNA (PMID 31199487)
- [diethyl phthalate co-treated with Diethylhexyl Phthalate co-treated with Dibutyl Phthalate co-treated with diisononyl phthalate co-treated with diisobutyl phthalate co-treated with butylbenzyl phthalate] results in decreased expression of DPF1 mRNA (PMID 31199487)
- [diethyl phthalate co-treated with Diethylhexyl Phthalate co-treated with Dibutyl Phthalate co-treated with diisononyl phthalate co-treated with diisobutyl phthalate co-treated with butylbenzyl phthalate] results in decreased expression of DYNC1I1 mRNA (PMID 31199487)
- [diethyl phthalate co-treated with Diethylhexyl Phthalate co-treated with Dibutyl Phthalate co-treated with diisononyl phthalate co-treated with diisobutyl phthalate co-treated with butylbenzyl phthalate] results in decreased expression of ECE2 mRNA (PMID 31199487)
- [diethyl phthalate co-treated with Diethylhexyl Phthalate co-treated with Dibutyl Phthalate co-treated with diisononyl phthalate co-treated with diisobutyl phthalate co-treated with butylbenzyl phthalate] results in decreased expression of EDN1 mRNA (PMID 31199487)
- [diethyl phthalate co-treated with Diethylhexyl Phthalate co-treated with Dibutyl Phthalate co-treated with diisononyl phthalate co-treated with diisobutyl phthalate co-treated with butylbenzyl phthalate] results in decreased expression of ELMOD1 mRNA (PMID 31199487)
- [diethyl phthalate co-treated with Diethylhexyl Phthalate co-treated with Dibutyl Phthalate co-treated with diisononyl phthalate co-treated with diisobutyl phthalate co-treated with butylbenzyl phthalate] results in decreased expression of EMX2 mRNA (PMID 31199487)
- [diethyl phthalate co-treated with Diethylhexyl Phthalate co-treated with Dibutyl Phthalate co-treated with diisononyl phthalate co-treated with diisobutyl phthalate co-treated with butylbenzyl phthalate] results in decreased expression of EPDR1 mRNA (PMID 31199487)
- [diethyl phthalate co-treated with Diethylhexyl Phthalate co-treated with Dibutyl Phthalate co-treated with diisononyl phthalate co-treated with diisobutyl phthalate co-treated with butylbenzyl phthalate] results in decreased expression of ESPN mRNA (PMID 31199487)
- [Zeranol co-treated with butylbenzyl phthalate] affects the expression of ESR1 protein (PMID 35163327)
- [diethyl phthalate co-treated with Diethylhexyl Phthalate co-treated with Dibutyl Phthalate co-treated with diisononyl phthalate co-treated with diisobutyl phthalate co-treated with butylbenzyl phthalate] results in decreased expression of FABP5 mRNA (PMID 31199487)
- [diethyl phthalate co-treated with Diethylhexyl Phthalate co-treated with Dibutyl Phthalate co-treated with diisononyl phthalate co-treated with diisobutyl phthalate co-treated with butylbenzyl phthalate] results in decreased expression of FAM163A mRNA (PMID 31199487)
- [diethyl phthalate co-treated with Diethylhexyl Phthalate co-treated with Dibutyl Phthalate co-treated with diisononyl phthalate co-treated with butylbenzyl phthalate] results in decreased expression of FASN mRNA (PMID 31240115)
- [diethyl phthalate co-treated with Diethylhexyl Phthalate co-treated with Dibutyl Phthalate co-treated with diisononyl phthalate co-treated with diisobutyl phthalate co-treated with butylbenzyl phthalate] results in decreased expression of FEZ1 mRNA (PMID 31199487)
- [diethyl phthalate co-treated with Diethylhexyl Phthalate co-treated with Dibutyl Phthalate co-treated with diisononyl phthalate co-treated with diisobutyl phthalate co-treated with butylbenzyl phthalate] results in decreased expression of FKBP1B mRNA (PMID 31199487)
- butylbenzyl phthalate promotes the reaction [Dibutyl Phthalate results in increased expression of FSHB protein] (PMID 29969652)
- [diethyl phthalate co-treated with Diethylhexyl Phthalate co-treated with Dibutyl Phthalate co-treated with diisononyl phthalate co-treated with diisobutyl phthalate co-treated with butylbenzyl phthalate] results in decreased expression of FXYD7 mRNA (PMID 31199487)
- Dietary Fats inhibits the reaction [[diethyl phthalate co-treated with Diethylhexyl Phthalate co-treated with Dibutyl Phthalate co-treated with diisononyl phthalate co-treated with diisobutyl phthalate co-treated with butylbenzyl phthalate] results in increased expression of FZD1 mRNA] (PMID 30599393)
- [diethyl phthalate co-treated with Diethylhexyl Phthalate co-treated with Dibutyl Phthalate co-treated with diisononyl phthalate co-treated with diisobutyl phthalate co-treated with butylbenzyl phthalate] results in increased expression of FZD1 mRNA (PMID 30599393)
- [diethyl phthalate co-treated with Diethylhexyl Phthalate co-treated with Dibutyl Phthalate co-treated with diisononyl phthalate co-treated with diisobutyl phthalate co-treated with butylbenzyl phthalate] results in decreased expression of GFRA3 mRNA (PMID 31199487)
- [diethyl phthalate co-treated with Diethylhexyl Phthalate co-treated with Dibutyl Phthalate co-treated with diisononyl phthalate co-treated with diisobutyl phthalate co-treated with butylbenzyl phthalate] results in decreased expression of GFRA4 mRNA (PMID 31199487)
- [diethyl phthalate co-treated with Diethylhexyl Phthalate co-treated with Dibutyl Phthalate co-treated with diisononyl phthalate co-treated with diisobutyl phthalate co-treated with butylbenzyl phthalate] results in decreased expression of GGTA1 mRNA (PMID 31199487)
- [diethyl phthalate co-treated with Diethylhexyl Phthalate co-treated with Dibutyl Phthalate co-treated with diisononyl phthalate co-treated with diisobutyl phthalate co-treated with butylbenzyl phthalate] results in decreased expression of GNG2 mRNA (PMID 31199487)
- [diethyl phthalate co-treated with Diethylhexyl Phthalate co-treated with Dibutyl Phthalate co-treated with diisononyl phthalate co-treated with butylbenzyl phthalate] results in decreased expression of GPAM mRNA (PMID 31240115)
- [diethyl phthalate co-treated with Diethylhexyl Phthalate co-treated with Dibutyl Phthalate co-treated with diisononyl phthalate co-treated with diisobutyl phthalate co-treated with butylbenzyl phthalate] results in decreased expression of GSTA3 mRNA (PMID 31199487)
- [diethyl phthalate co-treated with Diethylhexyl Phthalate co-treated with Dibutyl Phthalate co-treated with diisononyl phthalate co-treated with diisobutyl phthalate co-treated with butylbenzyl phthalate] results in decreased expression of HOXB8 mRNA (PMID 31199487)
- [diethyl phthalate co-treated with Diethylhexyl Phthalate co-treated with Dibutyl Phthalate co-treated with diisononyl phthalate co-treated with diisobutyl phthalate co-treated with butylbenzyl phthalate] results in decreased expression of HOXD3 mRNA (PMID 31199487)
- [diethyl phthalate co-treated with Diethylhexyl Phthalate co-treated with Dibutyl Phthalate co-treated with diisononyl phthalate co-treated with diisobutyl phthalate co-treated with butylbenzyl phthalate] results in increased expression of HSD3B1 mRNA (PMID 35762964)
- [diethyl phthalate co-treated with Diethylhexyl Phthalate co-treated with Dibutyl Phthalate co-treated with diisononyl phthalate co-treated with diisobutyl phthalate co-treated with butylbenzyl phthalate] results in decreased expression of HSPA12A mRNA (PMID 31199487)
- [diethyl phthalate co-treated with Diethylhexyl Phthalate co-treated with Dibutyl Phthalate co-treated with diisononyl phthalate co-treated with diisobutyl phthalate co-treated with butylbenzyl phthalate] results in decreased expression of IDO2 mRNA (PMID 31199487)
- [diethyl phthalate co-treated with Diethylhexyl Phthalate co-treated with Dibutyl Phthalate co-treated with diisononyl phthalate co-treated with butylbenzyl phthalate] results in increased expression of INSIG1 mRNA (PMID 31240115)
- [diisobutyl phthalate co-treated with Dibutyl Phthalate co-treated with butylbenzyl phthalate co-treated with Diethylhexyl Phthalate co-treated with diisononyl phthalate] results in decreased expression of INSL3 mRNA (PMID 37788136)
- [diethyl phthalate co-treated with Diethylhexyl Phthalate co-treated with Dibutyl Phthalate co-treated with diisononyl phthalate co-treated with diisobutyl phthalate co-treated with butylbenzyl phthalate] affects the expression of KIF5A protein (PMID 37690569)
- [diethyl phthalate co-treated with Diethylhexyl Phthalate co-treated with Dibutyl Phthalate co-treated with diisononyl phthalate co-treated with diisobutyl phthalate co-treated with butylbenzyl phthalate] results in decreased expression of KIF5A mRNA (PMID 37690569)
- [diethyl phthalate co-treated with Diethylhexyl Phthalate co-treated with Dibutyl Phthalate co-treated with diisononyl phthalate co-treated with diisobutyl phthalate co-treated with butylbenzyl phthalate] results in decreased expression of KIF5C mRNA (PMID 31199487)
- [diethyl phthalate co-treated with Diethylhexyl Phthalate co-treated with Dibutyl Phthalate co-treated with diisononyl phthalate co-treated with diisobutyl phthalate co-treated with butylbenzyl phthalate] results in decreased expression of L1CAM mRNA (PMID 31199487, 37690569)
- [diethyl phthalate co-treated with Diethylhexyl Phthalate co-treated with Dibutyl Phthalate co-treated with diisononyl phthalate co-treated with diisobutyl phthalate co-treated with butylbenzyl phthalate] results in increased expression of L1CAM protein (PMID 37690569)
- [diethyl phthalate co-treated with Diethylhexyl Phthalate co-treated with Dibutyl Phthalate co-treated with diisononyl phthalate co-treated with diisobutyl phthalate co-treated with butylbenzyl phthalate] results in decreased expression of LCN2 mRNA (PMID 31199487)
- [diethyl phthalate co-treated with Diethylhexyl Phthalate co-treated with Dibutyl Phthalate co-treated with diisononyl phthalate co-treated with diisobutyl phthalate co-treated with butylbenzyl phthalate] results in decreased expression of LONRF2 mRNA (PMID 31199487)
- [diethyl phthalate co-treated with Diethylhexyl Phthalate co-treated with Dibutyl Phthalate co-treated with diisononyl phthalate co-treated with diisobutyl phthalate co-treated with butylbenzyl phthalate] results in decreased expression of LRRC4B mRNA (PMID 31199487)
- [diethyl phthalate co-treated with Diethylhexyl Phthalate co-treated with Dibutyl Phthalate co-treated with diisononyl phthalate co-treated with diisobutyl phthalate co-treated with butylbenzyl phthalate] results in decreased expression of LYNX1 mRNA (PMID 31199487)
- [diethyl phthalate co-treated with Diethylhexyl Phthalate co-treated with Dibutyl Phthalate co-treated with diisononyl phthalate co-treated with diisobutyl phthalate co-treated with butylbenzyl phthalate] results in decreased expression of MAP6 mRNA (PMID 31199487)
- [diethyl phthalate co-treated with Diethylhexyl Phthalate co-treated with Dibutyl Phthalate co-treated with diisononyl phthalate co-treated with diisobutyl phthalate co-treated with butylbenzyl phthalate] results in decreased expression of MAPT mRNA (PMID 31199487)
- [diethyl phthalate co-treated with Diethylhexyl Phthalate co-treated with Dibutyl Phthalate co-treated with diisononyl phthalate co-treated with diisobutyl phthalate co-treated with butylbenzyl phthalate] results in increased expression of MIR141 (PMID 31199487)
- [diethyl phthalate co-treated with Diethylhexyl Phthalate co-treated with Dibutyl Phthalate co-treated with diisononyl phthalate co-treated with diisobutyl phthalate co-treated with butylbenzyl phthalate] results in increased expression of MIR184 (PMID 31199487)
